Organism: Neisseria meningitidis serogroup A / serotype 4A (strain DSM 15465 / Z2491)

Sub-pathway: L-threonine from L-aspartate
Step 2 of 5: Aspartate-semialdehyde dehydrogenase, gene asd (NMA0351), UniProt P57008, EC 1.2.1.11
  L-aspartate 4-semialdehyde + phosphate + NADP(+) = 4-phospho-L-aspartate + NADPH + H(+) [RHEA:24284]
  Function: Catalyzes the NADPH-dependent formation of L-aspartate-semialdehyde (L-ASA) by the reductive dephosphorylation of L-aspartyl-4-phosphate.
  Evidence for the pathway: by sequence model
Step 4 of 5: Homoserine kinase, gene thrB (NMA0411), UniProt Q9JWE5, EC 2.7.1.39
  L-homoserine + ATP = O-phospho-L-homoserine + ADP + H(+) [RHEA:13985]
  Evidence for the pathway: by sequence model

Pathway: L-threonine biosynthesis (amino-acid biosynthesis) in Neisseria meningitidis serogroup A / serotype 4A (strain DSM 15465 / Z2491).
